# NAD+-dependent dehydrogenase
KEGG ortholog K20569
Symbol: btrE
EC: 1.1.1.-

## Reactions catalysed
* Butirosin B <=> Butirosin A (R08911)
* Ribostamycin + NAD+ <=> 3''-Oxoribostamycin + NADH + H+ (R11265)

## Pathways
* Neomycin, kanamycin and gentamicin biosynthesis (map00524)
* Biosynthesis of secondary metabolites (map01110)

## Cross-references
* COG: COG1063

## References
* Kudo F et al. Extended sequence and functional analysis of the butirosin biosynthetic gene cluster in Bacillus circulans SANK 72073. J Antibiot (Tokyo) 58:373-9 (2005) doi:10.1038/ja.2005.47
* Takeishi R et al. Epimerization at C-3'' in butirosin biosynthesis by an NAD(+) -dependent dehydrogenase BtrE and an NADPH-dependent reductase BtrF. Chembiochem 16:487-95 (2015) doi:10.1002/cbic.201402612
